Kinetic measurements of one enzymatic reaction
Papaver somniferum: (RS)-norcoclaurine 6-O-methyltransferase (EC 2.1.1.128), 6OMT (Q6WUC1). Source: (R,S)-Reticuline 7-O-methyltransferase and (R,S)-norcoclaurine 6-O-methyltransferase of Papaver somniferum - cDNA cloning and characterization of methyl transfer enzymes of alkaloid biosynthesis in opium poppy (PMID 14675446).
  - forward direction; recombinant; pH 8, 35 °C; Km(S-Adenosyl-L-methionine) 0.00026 M, kcat/Km((S)-Norprotosinomenine) 4000 M^-1 s^-1, concentration((S)-Norprotosinomenine) 0 to 0.0004 M, kcat 0.02 s^-1, Km((S)-Norprotosinomenine) 5e-06 M, Vmax 1e-12 mol/s, concentration(S-Adenosyl-L-methionine) 0 to 0.0004 M

Reaction: S-Adenosyl-L-methionine + (S)-Norprotosinomenine <-> S-Adenosyl-L-homocysteine + (S)-N-norlaudanidine (SABIO-RK)
MetaNetX Reaction: MNXR131464